Organism: Mus musculus

Ligands in cell-cell communication lists:
1. F2 (Prothrombin): listed by Yuzwa 2016
2. Gmfb (Glia maturation factor beta): listed by Yuzwa 2016
3. PF4V1: listed by Yuzwa 2016
4. Ppbp: listed by Yuzwa 2016
5. Ttr (Transthyretin): listed by Yuzwa 2016

Receptor: Thrap3
Protein name: Thyroid hormone receptor-associated protein 3